Operon: ydbJ
Organism: Escherichia coli K-12 MG1655
Source: RegulonDB 14.5
Location: 1441058-1441324, forward strand
Promoter sequences: the transcription start is the capital letter

Genes in order:
1. ydbJ (b4529): DUF333 domain-containing protein YdbJ

Transcription units:
- ydbJ, from promoter ydbJp, start -29 from ydbJ, sequence caacgcgcaggacagctctcgacgccgccctctgtgctgcctattatttatggcggtgtcGtttggcttgaagatcagagg. Weak evidence.
